MNXR204309: reaction in the MetaNetX namespace

Reaction: hydrogencarbonate (MNXM1094693) [side 1] + mono(glucosyluronic acid)bilirubin(2-) (MNXM1560568) [side 2] = hydrogencarbonate (MNXM1094693) [side 2] + mono(glucosyluronic acid)bilirubin(2-) (MNXM1560568) [side 1]
Mass and charge balanced. Transport between compartments.
Compounds:
- hydrogencarbonate (MNXM1094693; chebi:17544), CHO3, charge -1, SMILES [H]OC(=O)[O-]
- mono(glucosyluronic acid)bilirubin(2-) (MNXM1560568; vmhM:bilglcur), C39H42N4O12, charge -2, SMILES C=CC1=C(C)/C(=C\C2=C(C)C(CCC(=O)[O-])=C(CC3=C(CCC(=O)O[C@@H]4O[C@H](C(=O)O)[C@@H](O)[C@H](O)[C@H]4O)C(C)=C(/C=C4\N=C([O-])C(C)=C4C=C)N3)N2)N=C1O

The same reaction in each source database:
- VMH BILGLCURt: Bicarbonate [cytosol] + mono(glucosyluronic acid)bilirubin(2-) [extracellular] => Bicarbonate [extracellular] + mono(glucosyluronic acid)bilirubin(2-) [cytosol]
